phoBR
Escherichia coli K-12 MG1655, RegulonDB 14.5

Location: 417142-419184, forward strand
Promoter sequences: the transcription start is the capital letter

Genes in order:
1. phoB (b0399): DNA-binding transcriptional dual regulator PhoB
2. phoR (b0400): sensor histidine kinase PhoR

Transcription units:
- phoB, phoR, from promoter phoBp (sigma70), start -41 from phoB, sequence tgaagatatgtgcgacgagcttttcataaatctgtcataaatctgacgcataatgacgtcGcattaatgatcgcaacctat; activated by PhoB-phosphorylated; repressed by AlpA; ends at a mapped terminator. Unrated evidence, PMID 2824439, 23274360, 30765722, 31992590.
